Organism: Schizosaccharomyces pombe 972h-

Components:
1. orc5 (Origin recognition complex subunit 5, UniProt O43114)
2. orc6 (Origin recognition complex subunit 6, UniProt O74796)
3. orc1 (Origin recognition complex subunit 1, UniProt P54789)
4. orc2 (Origin recognition complex subunit 2, UniProt Q09142)
5. orc3 (Origin recognition complex subunit 3, UniProt Q10067)
6. orc4 (Origin recognition complex subunit 4, UniProt Q9Y794)

Evidence: biological system reconstruction evidence based on inference from background scientific knowledge used in manual assertion (ECO:0005547)
References: PMID 10535928, PMID 11850415

Complex: Nuclear origin recognition complex
Complex Portal accession: CPX-26455
Also called: ORC1-6 complex

Protein complex that binds to the autonomously replicating sequence (ARS) origin of DNA replication in an ATP-dependent manner and recruits other proteins, such as the initiation factors cdc18 (P54789), to form a pre-replicative complex before the initiation of DNA replication that occurs in S phase.

Properties: The N-terminal domain of the orc4 subunit binds origin DNA via nine AT-hook motifs.

Gene Ontology: nuclear origin of replication recognition complex (GO:0005664); nucleus (GO:0005634); DNA replication initiation (GO:0006270); DNA replication origin binding (GO:0003688); ATPase activity (GO:0016887); ATP binding (GO:0005524)